Regulated entity: TEC
Type: protein
Organism: Homo sapiens
Identifier: P42680
Protein name: Tyrosine-protein kinase Tec

Curated causal relations that act on it:
STAP1 (Signal-transducing adaptor protein 1) up-regulates the activity of TEC by binding.
  Evidence (PMID 10518561; Homo sapiens, HEK-293 cell): In 293 cells expressing recombinant BRDG1 and various PTKs, Tec and Pyk2, but not Btk, Bmx, Lyn, Syk, or c-Abl, induced marked phosphorylation of BRDG1 on tyrosine residues. BRDG1 was also phosphorylated by Tec directly in vitro. Furthermore, BRDG1 was shown to participate in a positive feedback loop by increasing the activity of Tec. BRDG1 thus appears to function as a docking protein acting downstream of Tec in BCR signaling. BRDG1 may activate Tec by disrupting an intramolecular interaction.

BTK (Tyrosine-protein kinase BTK) up-regulates TEC by phosphorylation at Tyr206 (RLERGQEyLILEKND).
  Evidence (PMID 12573241; Homo sapiens): Tec family protein tyrosine kinases (tfks) play a central role in hematopoietic cellular signaling. Initial activation takes place through specific tyrosine phosphorylation situated in the activation loop. Further activation occurs within the sh3 domain via a transphosphorylation mechanism. Here, we could confirm that y223 is the only site in the btk-sh3 domain being detectably phosphorylated

ITK (Tyrosine-protein kinase ITK/TSK) up-regulates TEC by phosphorylation at Tyr206 (RLERGQEyLILEKND).
  Evidence (PMID 12573241; Homo sapiens): Tec family protein tyrosine kinases (tfks) play a central role in hematopoietic cellular signaling. Initial activation takes place through specific tyrosine phosphorylation situated in the activation loop. Further activation occurs within the sh3 domain via a transphosphorylation mechanism. Here, we could confirm that y223 is the only site in the btk-sh3 domain being detectably phosphorylated

SRC (Proto-oncogene tyrosine-protein kinase Src) up-regulates the activity of TEC by phosphorylation.
  Evidence (PMID 19482777; Homo sapiens): The proximal event following T cell-APC synapse formation is immediate activation of several signaling molecules: The Src kinase phosphorylates and activates Tec tyrosine kinases, which then activate PLC-γ that is required for IP 3 generation to sustain intracellular calcium flux.

TEC (Tyrosine-protein kinase Tec) up-regulates TEC by phosphorylation at Tyr206 (RLERGQEyLILEKND).
  Evidence (PMID 12573241; Homo sapiens): Tec family protein tyrosine kinases (tfks) play a central role in hematopoietic cellular signaling. Initial activation takes place through specific tyrosine phosphorylation situated in the activation loop. Further activation occurs within the sh3 domain via a transphosphorylation mechanism. Here, we could confirm that y223 is the only site in the btk-sh3 domain being detectably phosphorylated

9-(1-Methyl-4-pyrazolyl)-1-[1-(1-oxoprop-2-enyl)-2,3-dihydroindol-6-yl]-2-benzo[h][1,6]naphthyridinone (chemical) down-regulates the activity of TEC by chemical inhibition.
  Evidence (PMID 24556163; in vitro): This analysis revealed that QL47 also potently inhibits BMX with an IC50 of 6.7 nM but impressively displays more than 100-fold selectivity against EGFR, HER2, JAK3, BLK, TEC, and ITK that possess an equivalently placed cysteine